cholesterol biosynthesis (algae, late side-chain reductase)

Organisms with evidence: Arabidopsis thaliana, Homo sapiens, Bombyx mori, Solanum tuberosum, Solanum lycopersicum
Source: MetaCyc
The source copy stores no step order; order and directions below are inferred from shared metabolites.

Identifier: PWY-8191
Pathway class: Sterol Biosynthesis
Expected taxonomic range: Rhodophyta

Reaction steps:
1. cycloartenol + 6 ferrocytochrome b5 + 3 oxygen + 5 H+ => (3beta,9beta)-4alpha-demethyl-4alpha-carboxy-9,19-cyclolanost-24-en-3-ol + 6 ferricytochrome b5 + 4 H2O (EC 1.14.18.10; RXN-21829)
   enzyme: plant 4,4-dimethylsterol C-4alpha-methyl-monooxygenase, gene not recorded
2. (3beta,9beta)-4alpha-demethyl-4alpha-carboxy-9,19-cyclolanost-24-en-3-ol + NAD+ => 31-norcycloartenone + NADH + CO2 (EC 1.1.1.418; RXN-21830)
   no enzyme is linked to this step in the database
3. NADPH + H+ + 31-norcycloartenone => 4α,14α-dimethyl-9β,19-cyclo-5α-cholest-24-en-3β-ol + NADP+ (EC 1.1.1.270; RXN-21831)
   no enzyme is linked to this step in the database
4. 4α,14α-dimethyl-9β,19-cyclo-5α-cholest-24-en-3β-ol => 4α,14α-dimethyl-5α-cholesta-8,24-dien-3β-ol (EC 5.5.1.9; RXN-11876)
   enzyme: 4α,14α-dimethyl-9β,19-cyclo-5α-cholest-24-en-3β-ol isomerase [Arabidopsis thaliana], encoded by CPI1 (At5g50375)
5. 4α,14α-dimethyl-5α-cholesta-8,24-dien-3β-ol + 3 oxygen + 3 reduced [NADPH-hemoprotein reductase] => 4α-methyl-5α-cholesta-8,14,24-trien-3β-ol + formate + 4 H2O + 3 oxidized [NADPH-hemoprotein reductase] + H+ (EC 1.14.14.154; RXN-11881)
   enzyme: 4α,14α-dimethyl-5α-cholesta-8,24-dien-3β-ol demethylase [Arabidopsis thaliana], encoded by CYP51G1 (At1g11680)
6. 4α-methyl-5α-cholesta-8,14,24-trien-3β-ol + NADPH + H+ => 4α-methyl-5α-cholesta-8,24-dien-3β-ol + NADP+ (EC 1.3.1.70; RXN-11878)
   enzyme: 4α-methyl-5α-cholesta-8,14,24-trien-3β-ol Δ14-sterol reductase [Arabidopsis thaliana], encoded by FK (At3g52940)
7. 4α-methyl-5α-cholesta-8,24-dien-3β-ol <=> 4α-methyl-5α-cholesta-7,24-dien-3β-ol (EC 5.3.3.5; RXN-11884)
   enzyme: 4-α-methyl-zymosterol Δ8-Δ7-sterol isomerase [Arabidopsis thaliana], encoded by HYD1 (At1g20050)
8. 4α-methyl-5α-cholesta-7,24-dien-3β-ol + 6 ferrocytochrome b5 + 3 oxygen + 5 H+ => 4α-carboxy-5α-cholesta-7,24-dien-3β-ol + 6 ferricytochrome b5 + 4 H2O (EC 1.14.18.M9; RXN-21836)
   enzyme: 4alpha-methylsterol methyl oxidase, gene not recorded
9. 4α-carboxy-5α-cholesta-7,24-dien-3β-ol + NAD+ => 5α-cholesta-7,24-dien-3-one + NADH + CO2 (EC 1.1.1.418; RXN-11959)
   enzyme: 4α-carboxy-5α-cholesta-7,24-dien-3β-ol dehydrogenase/C4-decarboxylase [Arabidopsis thaliana], encoded by 3β-HSD/D2 (At2g26260), 3β-HSD/D1 (At1g47290)
10. 5α-cholesta-7,24-dien-3-one + NADPH + H+ => 5α-cholesta-7,24-dien-3β-ol + NADP+ (EC 1.1.1.270; RXN-21837)
   no enzyme is linked to this step in the database
11. 5α-cholesta-7,24-dien-3β-ol + 2 ferrocytochrome b5 + oxygen + 2 H+ => 7-dehydrodesmosterol + 2 ferricytochrome b5 + 2 H2O (EC 1.14.19.20; RXN-11887)
   enzyme: 5α-cholesta-7,24-dien-3β-ol desaturase, gene not recorded (protein Δ7-sterol-C5-desaturase)
   enzyme: 5α-cholest-7,24-dien-3β-ol,NAD(P)H:oxygen 5-oxidoreductase [Homo sapiens], encoded by SC5DL (O75845); located in endoplasmic reticulum membrane
   enzyme: 5alpha-cholest-7,24-dien-3beta-ol,NAD(P)H:oxygen 5-oxidoreductase [Arabidopsis thaliana], encoded by DWF7
12. 7-dehydrodesmosterol + NADPH + H+ => desmosterol + NADP+ (EC 1.3.1.21; RXN66-27)
   enzyme: 7-dehydrodesmosterol Δ7 reductase [Arabidopsis thaliana], encoded by DWF5 (At1g50430); located in endoplasmic reticulum
   enzyme: 7-dehydrodesmosterol-reductase [Homo sapiens], encoded by DHCR7 (Q9UBM7); located in endoplasmic reticulum membrane
13. desmosterol + NADPH + H+ => cholesterol + NADP+ (EC 1.3.1.72; RXN66-28)
   enzyme: desmosterol reductase [Bombyx mori], encoded by DHCR24 (H9J893); cofactors: FAD; located in endoplasmic reticulum membrane
   enzyme: cholesterol:NADP+ Δ24-oxidoreductase, gene not recorded (protein 24-dehydrocholesterol reductase precursor)
   enzyme: desmosterol side chain reductase [Solanum tuberosum], encoded by SSR2 (A0A0C6G5J6)
   enzyme: desmosterol side chain reductase [Solanum lycopersicum], encoded by SSR2 (A0A0C6G3Q8); located in endoplasmic reticulum membrane
   enzyme: desmosterol reductase [Arabidopsis thaliana], encoded by DWF1 (At3g19820); located in endoplasmic reticulum
   enzyme: cholesterol:NADP+ delta24-oxidoreductase [Homo sapiens], encoded by DHCR24

Genes (13): CPI1, CYP51G1, FK, HYD1, 3β-HSD/D2, 3β-HSD/D1, SC5DL, DWF7, DWF5, DHCR7, DHCR24, SSR2, DWF1
